MNXR143115: Glycolipid 1,3-alpha-D-mannosyltransferase (liver)

Reaction: 10 GDP (MNXM1103285) + Alpha-D-mannosyl-beta-D-mannosyl-diacylchitobiosyldiphosphodolichol, human liver homolog (MNXM148043) = 10 GDP-alpha-D-mannose (MNXM1104188) + Beta-D-Mannosyldiacetylchitobiosyldiphosphodolichol, human liver homolog (MNXM148107)
Not balanced or not checked.

The same reaction in each source database:
- BiGG G13MT_L (Glycolipid 1,3-alpha-D-mannosyltransferase (liver)): GDP C10H12N5O11P2 + H+ + 0.1 Alpha-D-mannosyl-beta-D-mannosyl-diacylchitobiosyldiphosphodolichol, human liver homolog = GDP-D-mannose + 0.1 Beta-D-Mannosyldiacetylchitobiosyldiphosphodolichol, human liver homolog
